DNM1P46 (Homo sapiens): relations recorded in Comparative Toxicogenomics Database

DNM1P46 is affected by atrazine [PMID 22378314]; benzo[a]pyrene [PMID 27901495]; benzo[e]pyrene [PMID 30157460]; butanal [PMID 26079696]; methapyrilene [PMID 30157460]; propanal [PMID 26079696].